Riboflavin biosynthesis in Sulfurovum sp. (strain NBC37-1)

Class: Cofactor biosynthesis

Sub-pathway: riboflavin from 2-hydroxy-3-oxobutyl phosphate and 5-amino-6-(D-ribitylamino)uracil
Step 1 of 2: 6,7-dimethyl-8-ribityllumazine synthase, gene ribH (SUN_1919), UniProt A6QBK7, EC 2.5.1.78
  (2S)-2-hydroxy-3-oxobutyl phosphate + 5-amino-6-(D-ribitylamino)uracil = 6,7-dimethyl-8-(1-D-ribityl)lumazine + phosphate + 2 H2O + H(+) [RHEA:26152]
  Function: Catalyzes the formation of 6,7-dimethyl-8-ribityllumazine by condensation of 5-amino-6-(D-ribitylamino)uracil with 3,4-dihydroxy-2-butanone 4-phosphate. This is the penultimate step in the biosynthesis of riboflavin.
  Evidence for the pathway: by sequence model
